Organism: Legionella pneumophila (strain Paris)

Member: Thymidylate synthase, gene thyA (lpp2927), UniProt Q5X119, EC 2.1.1.45
  dUMP + (6R)-5,10-methylene-5,6,7,8-tetrahydrofolate = 7,8-dihydrofolate + dTMP [RHEA:12104]
  Location: Cytoplasm
  Function: Catalyzes the reductive methylation of 2'-deoxyuridine-5'-monophosphate (dUMP) to 2'-deoxythymidine-5'-monophosphate (dTMP) while utilizing 5,10-methylenetetrahydrofolate (mTHF) as the methyl donor and reductant in the reaction, yielding dihydrofolate (DHF) as a by-product. This enzymatic reaction provides an intracellular de novo source of dTMP, an essential precursor for DNA biosynthesis.
  Evidence for the pathway: by sequence model

Pathway: dTTP biosynthesis (pyrimidine metabolism) in Legionella pneumophila (strain Paris).
